Pathway: 3-deoxy-D-manno-octulosonate biosynthesis
Organism: Rickettsia canadensis (strain McKiel)

Class: Carbohydrate biosynthesis

Sub-pathway: 3-deoxy-D-manno-octulosonate from D-ribulose 5-phosphate
Step 2 of 3: 2-dehydro-3-deoxyphosphooctonate aldolase, gene kdsA (A1E_00290), UniProt A8EXC8, EC 2.5.1.55
  D-arabinose 5-phosphate + phosphoenolpyruvate + H2O = 3-deoxy-alpha-D-manno-2-octulosonate-8-phosphate + phosphate [RHEA:14053]
  Location: Cytoplasm
  Evidence for the pathway: by sequence model
